Compound: 6-Hydroxyangelicin
KEGG compound C18085
Also called: Heratomol

Properties:
Formula: C11H6O4
Exact mass: 202.0266
Mol weight: 202.1629

Cross-references:
PubChem: 96024302
ChEBI: 81489
NIKKAJI: J142.158A
